EC 3.1.3.48: protein-tyrosine-phosphatase (BRENDA) (part 15 of 26)
Reaction: [a protein]-tyrosine phosphate + H2O = [a protein]-tyrosine + phosphate
pH optimum in Homo sapiens: 7 [Roome 1988]; 5-5.5 (substrate 4-nitrophenyl phosphate, subtype 1A) [Tonks 1988a]; 5.5-6 (substrate 4-nitrophenyl phosphate, subtype 1B) [Tonks 1988a]; 6.5 (substrate lysozyme, enzyme subtypes 1A and 1B) [Tonks 1988a]; 5-7 [Waheed 1988]; 7-7.3 [Clari 1986]; 5-5.6 (substrates 4-nitrophenyl phosphate and ENDpYINASL, enzymes PTP2C and DELTASH2-PTP2C) [Zhao 1994]; 6.5-7.5 (substrates lysozyme and myelin basic protein, enzymes PTP2C and DELTASH2-PTP2C) [Zhao 1994]; 4.5 (islet cell antigen-related PTP) [Cui 1996]; 5.5 (substrate 4-nitrophenyl phosphate) [Sorio 1995, Hoppe 1994]; 6 (substrate lysozyme) [Sorio 1995]; 7.5 (substrate myelin basic protein) [Sorio 1995]; 6.3 [Dechert 1984]; 5.6 (substrate 4-nitrophenyl phosphate) [Sugimoto 1993]; 6 [Daum 1991]; 6-7 [Tonks 1990]; 5.5 [Romsicki 2003a]; 4.5 (mutant C215D) [Romsicki 2003b]; 6 (wild type) [Romsicki 2003b]; 4.5 (substrate phosphotyrosine) [Qi 2002]; 5 (substrate 4-nitrophenyl phosphate) [Qi 2002]; 7 (assay at) [Zhang 2008c, Forghieri 2009, Yu 2011, Bishop 2016, Korntner 2018, Ottana 2017, Sarabia-Sanchez 2017]; 6 (assay at) [Yoon 2009, Na 2009, Dao 2009, Liu 2011, Abdjul 2018]; 5.5 (assay at) [Brandao 2010]; 6.5 (assay at) [Krishnamurthy 2008]; 7.4 (assay at) [Ren 2011]; 6.4 (assay at) [Lountos 2018]; 6.3 (phosphatase activity) [Srinivasan 2016]; 7.3 (assay at) [Srinivasan 2016]; 7.3 (sugar hydrolase activity) [Srinivasan 2016]; 5 (assay at) [Hon 2017]; 7 (recombinant intracellular catalytic domain of PTP-oc (DELTAPTP-oc)) [Jiang 2015]
pH range in Homo sapiens: 5-9 (pH 5: 13% of maximal activity, pH 9: 50% of maximum activity) [Roome 1988]; 3-8 [Waheed 1988]; 6-8.5 [Clari 1986]; 4-4.5 (islet cell antigen-related PTP) [Cui 1996]; 5-6.7 (less than half-maximal activity above and below) [Daum 1991]; 7 (30-40% of the activity at optimal pH-value) [Qi 2002]; 4-9 (activity range of the recombinant catalytic enzyme domain, profile overview) [Jiang 2015]
Temperature optimum in Homo sapiens: 22 °C (assay at) [Zhang 2008c, Bishop 2016, Hon 2017]; 37 °C (assay at) [Yoon 2009, Forghieri 2009, Maccari 2009, Na 2009, Dao 2009, Liu 2011, Korntner 2018, Abdjul 2018, Ottana 2017, Sarabia-Sanchez 2017]; 25 °C (assay at) [Brandao 2010, Yu 2011]; 22 °C (assay at room temperature) [Krishnamurthy 2008, Srinivasan 2016]; 22-25 °C (assay at) [Lountos 2018]; 37 °C (recombinant intracellular catalytic domain of PTP-oc (DELTAPTP-oc)) [Jiang 2015]
Temperature range in Homo sapiens: 26-42 °C (over 50% of maximal activity within this range, recombinant catalytic enzyme domain, profile overview) [Jiang 2015]
pH stability in Homo sapiens: unstable in imidazole buffers [Dechert 1984]
Thermal stability in Homo sapiens: 24 °C (stable below) [Sugimoto 1993]; 42 °C (above, significant denaturation, 40% w/v sucrose protects) [Romsicki 2003a]; 42 °C (above 42°C, the activity of the mutant proteins decreases substantially, dropping off to only a fraction of that of the corresponding wild-type enzymes) [Bishop 2016]
Stability in Homo sapiens: EDTA and dithiothreitol stabilize [Waheed 1988]; sensitive to freezing and thawing [Dechert 1984]
Storage in Homo sapiens: -70°C, 50 mM imidazole-HCl, pH 7.2, 2 mM EDTA, 0.1% v/v 2-mercaptoethanol, 1 mM benzamidine, 0.002% w/v PMSF, 50% v/v glycerol, half-life: 3 months [Tonks 1988b]; 4°C, 10 mM phosphate, 10 mM sodium acetate, pH 5.0, 0.5 mg/ml enzyme, 10% v/v glycerol, stable for 6 months [Waheed 1988]; -70°C, 20% glycerol, no loss of activity [Dechert 1984]; -20°C, 50 mM Hepes, pH 7.2, 0.1% 2-mercaptoethanol, 50% glycerol [Hoppe 1994]; -80°C, 20% v/v glycerol, stable for more than 4 months [Harder 1994]; -70°C, 10 mM imidazole-HCl, pH 7.2, 20% v/v glycerol, 0.1% 2-mercaptoethanol, pepstatin A, leupeptin, kallikrein, 0.1% Triton X-100 [Daum 1991]
Crystal structure in Homo sapiens: phosphotyrosine phosphatase 1B [Hoppe 1994]; PTP1B and PTP1B mutant F182H in complex with inhibitors [Pedersen 2004]; overview [Zhang 2001, Kolmodin 2001]; catalytic domain and C455S mutant of catalytic domain, in complex with peptide substrates [Yang 2000]; wild type and C215D mutant, both are structurally identical [Romsicki 2003b]; C-terminal truncated form, ligand-free, in auto-inhibited conformation [Yang 2003]; molecular dynamics simulations of the crystal structure of the enzyme catalytic domain and of mutant R47V/D48N/M258C/G259Q, both in complex with substrate 4-nitrophenyl phosphate and as cysteine-phosphor complex [Peters 2004]; active site mutant C215S in complex with substrates bis-(para-phosphophenyl) methane and 4-nitrophenyl phosphate [Puius 1997]; both wild-type PTP-1B and its mutant L119V [Asante-Appiah 2006]; cytoplasmic D1D2 segment of CD45, in native and phosphotyrosyl peptide-bound form [Nam 2005]; in complex with inhibitors 3-(3,5-dibromo-4-hydroxybenzoyl)-2-ethyl-N,N-dimethyl-1-benzofuran-6-sulfonamide, 3-((3,5-dibromo-4-hydroxyphenyl)carbonyl)-2-ethyl-N-(4-(1,3-thiazol-2-ylsulfamoyl)phenyl)-1-benzofuran-6-sulfonamide and 3-((3,5-dibromo-4-hydroxyphenyl)carbonyl)-2-ethyl-N-(4-sulfamoylphenyl)-1-benzofuran-6-sulfonamide [Wiesmann 2004]; catalytically active, monomeric D1 domain [Eswaran 2006a]; hanging drop vapour diffusion method with 18-22% PEG 8000, 200 mM MgCl2, 100 mM Tris-HCl pH 8.0, and 1% (v/v) beta-mercaptoethanol [Evdokimov 2006]; hanging drop vapour diffusion method with 0.1 M HEPES-NaOH pH 7.5, 10% 2-propanol, 10 mM magnesium acetate and 20% (w/v) PEG 4000 at 18°C [Jeong 2006a]; sitting drop vapour diffusion method using 25% PEG-3350, 0.2 M LiSO4, and 100 mM Bis-Tris, pH 5.5, or 0.15 M malic acid, pH 7.0, 20% PEG-3350 and 2.0 M (NH4)H2PO4, 0.1 M Tris/HCl, pH 8.5 [Eswaran 2006b]; hanging drop vapour diffusion method with 0.05 M Bis-Tris (pH 7.0), 24% (v/v) PEG3350, 0.1 M lithium sulfate, 0.2 M magnesium sulfate and 10 mM dithiothreitol [Jeong 2006b]; hanging drop vapour diffusion method with 0.2 M MgCl2, 4.5% PEG 10000 (w/v) and 0.1 M HEPES (pH 7.5) [Chen 2007]; hanging drop vapour diffusion method with 1.5 M sodium chloride, 10% (v/v) ethanol, and 10 mM dithiothreitol [Kim 2007]; in complex with monophosphorylated and dually phosphorylated Erk2 peptides, sitting drop vapour diffusion method, in 0.2 M ammonium tartrate, pH 6.6, and 20% (w/v) PEG 3350 or and 1.0 M lithium chloride, 0.1 M citrate, pH 5.0, and 20% (w/v) PEG 6000 [Critton 2008]
Crystal structure in Homo sapiens: purified recombinant detagged enzyme, hanging drop vapor diffusion method, mixing of 0.0018 ml of protein solution, containing 18 mg/ml protein in 20 mM HEPES-NaOH, pH 7.0, 0.2 M NaCl, 5 mM MgCl2, 20 mM DTT, and 5% glycerol, with an equal volume of reservoir solution containing 0.1 M bis-Tris, pH 6.0, and 2.4 M NaCl, 18°C, 3 days, X-ray diffraction structure determination and analysis at 2.4 A resolution [Jung 2010]; two transition-state analogues, by sitting drop vapor diffusion method, 4°C, mixing of 0.002 ml of protein solution, containing native PTPB1, peptide DADEYL, and Na3VO4 in 10 mM Tris, pH 7.5, 25 mM NaCl, 0.2 mM EDTA, and 3 mM DTT, with 0.0005 ml of sucrose 30% v/v solution, and 0.003 ml of precipitant solution, containing 0.1 M HEPES, pH 7.5, 0.2 M magnesium acetate and 15-17% PEG 8000, 3 days, X-ray diffraction structure determination and analysis at 2.25-2.3 A resolution [Brandao 2010]; enzyme in oxovanadium-complexes, termed [VIVO(SAA)(2,2'-bipyridine)]0.25bpy and [VIVO(SAA)(1,10-phenanthroline)]0.33H2O, overview [Yuan 2009]; recombinant N-terminally His-tagged inactive enzyme mutant C227S, im complex with the consensus peptide substrate or SKAP-HOM, a bona fide Lyp substrate, 3-5 days, X-ray diffraction structure determmination and analysis at 2.5 A and 2.9 A resolution, respectively, molecular replacement [Yu 2011]; SHP-1, in the open, active conformation, hanging-drop vapor diffusion, 4°C, mixing of 0.0025 ml of protein solution, containing 3.6 mg/ml protein in 25 mM Tris-HCl, pH 7.5, 0-1 M NaCl,2 mM 2-mercaptoethanol, 1 mM EDTA, with 0.0025 ml of reservoir solution, containing 1.8 M ammonium sulfate, 0.1 M glycine, 0.1 M Tris-HCl, pH 7.0, and additon of 0.5 ml 14 mM deoxy Big Chap detergent, X-ray diffraction crystal structure determination and analysis at 3.1 A resolution, molecular replacement [Wang 2011]; purified recombinant wild-type and mutant isolated membrane-proximal D1 and distal D2 domains of protein tyrosine phosphatase epsilon, and PTPepsilon (A455N/V457Y/E597D) D2 domain mutant, hanging drop vapour diffusion method, for PTPepsilon D1 domain mixing of 0.002 ml of 13.9 mg/ml protein solution with 0.002 ml of reservoir solution containing 0.1 M Tris-HCl, pH 8.5, 0.2 M sodium chloride, and 22% w/v PEG 3350, for wild-type PTPepsilon D2 domain mixing of 0.001 ml of 5.0 mg/ml protein solution with 0.003 ml of reservoir solution containing 0.1 M bicine/trizma base, pH 8.5, 0.03 mM diethylene glycol, 0.03 M triethylene glycol, 0.03 M tetraethylene glycol, 0.03 M pentaethylene glycol, 10% w/v PEG 4000, and 20% v/v glycerol, and for mutant A455N/V457Y/E597D PTPepsilon D2 domain mixing of 0.002 ml of 9.0 mg/ml protein solution with 0.002 ml of reservoir solution containing 0.1 M imidazole, pH 8.0, 0.2 M calcium acetate hydrate, 20% w/v PEG 1000, in all cases equilibration against 0.5 ml reservoir solution, X-ray diffraction structure determination and analysis at 1.67-2.27 A resolution [Lountos 2018]
Crystal structure in Homo sapiens: purified recombinant enzyme mutants D811A/C842S, D811E/C842S, D811A/H812F/C842S/M883G, Y676I, and D811E in complex with substrate Eps15846-854, and with mutant Eps15846-854 P450V, X-ray diffraction structure determination and analysis at 1.26-1.72 A resolution [Chen 2015]
Cloning in Homo sapiens: expression of PTP2C and DELTASH2-PTP2C in Escherichia coli [Zhao 1994]; expression of splicing variant SV3 of LMW-PTP in Escherichia coli [Modesti 1998]; expression in Sf9 cells [Sorio 1995]; full length form and a truncated form lacking the SH-domains and exhibiting a higher catalytic activity, GenBank, EMBL Data Bank L07527 [Dechert 1984]; expression of truncated forms encoding the catalytic domain which is independent of the regulatory influence of the C-terminus [Hoppe 1994]; enzyme SHPTP1 and its catalytic domain, lacking the N-terminal SH2-domains, expression in Escherichia coli [Pei 1993]; lymphoid-specific enzyme [Cohen 1999]; expressed in Escherichia coli BL21(DE3) cells [Evdokimov 2006, Jeong 2006a, Eswaran 2006b]; expressed in Escherichia coli [Sohn 2007a, Sohn 2007b, Kochinyan 2007]; expressed in HCT-116 colon cancer cell line [Forte 2008]; expressed in Escherichia coli BL21 DE3 cells [Iervolino 2006]; expressed in COS-7 cells [Nascimento 2006]; expressed in Escherichia coli strain BJ5183 [Varmeh-Ziaie 2007]; expressed in Escherichia coli strain BL21 (DE3) [Picha 2007]; expressed in Escherichia coli BL21 (DE3) cells [Jeong 2006b, Kim 2007]; expressed in insect cells [Chen 2007]; expressed in Escherichia coli BL21(DE3) cells and HEK-293T cells [Zhang 2007]; expressed in Escherichia coli BL21-CodonPlus (DE3) cells [Critton 2008]; expressed in Escherichia coli DH5alpha cells [Zhang 2008a]; expressed in CHO cells and L6 cells [Zhang 2008b]; expressed in Mus musculus [Hendriks 2008]; expressed in in Ba/F3 cells and in primary bone marrow hematopoietic progenitor cells [Xu 2008]; expressed in rat INS-1 cells [Welters 2008]; DNA and amino acid sequence determination and analysis, sequence comparisons, expression of the His6-tagged wild-type and mutant enzymes in Escherichia coli strain BL21(DE3), subcloning in strain DH5alpha [Zhang 2008c]; expression of the His-tagged enzyme in Escherichia coli strain BL21(DE3) [Jung 2010]; p52shc and p66shc expression analysis, overexpression of p66shc [Xi 2008]; expression of wild-type and mutant PTEN in Spodoptera fruiperda Sf9 cells [Chia 2010]; expression of N-terminally His-tagged enzyme mutant C227S, expression of Myc-tagged lymphoid-specific tyrosine phosphatase in HEK-293 cells, co-expression with SKAP-HOM, a cytosolic adaptor protein required for proper activation of the immune system, a bona fide Lyp substrate [Yu 2011]; overexpression of PTP1B in HEK-293 cells [Ferrari 2011]; enzyme SHP-1 expression in Escherichia coli strain BL21 (DE3) [Wang 2011]
Cloning in Homo sapiens: expressed in Saccharomyces cerevisiae YPH499 cells [Harris 2013]; expressed in K-562 cells [Mitra 2013]; expressed in Escherichia coli BL21 and HEK293T cells [Tanase 2010]; recombinant expression of the TEV protease-cleavable, N-terminally His6-tagged maltose-binding protein-PTPepsilon D1(Ser107-Gly398) fusion protein and of wild-type and mutant TEV protease-cleavable, N-terminally His6-tagged-maltose-binding protein D2 domain of PTPepsilon D2(Gly425-Lys700) in Escherichia coli strain Rosetta 2 (DE3) [Lountos 2018]; gene PTPN6, recombinant expression of wild-type full-length enzyme and isolated catalytic enzyme domain SHP-1cat, and of V451M mutant full-length enzyme and isolated catalytic enzyme domain SHP-1cat in Escherichia coli [Bishop 2016]; gene PTPRD, sequence comparisons and phylogenetic analysis, recombinant expression of His-tagged enzyme in Escherichia coli strain BL21(DE3), subcloning in Escherichia coli strain DH5alpha [Srinivasan 2016]; gene PTPRR, sequence comparisons and phylogenetic analysis, recombinant expression of His-tagged enzyme in Escherichia coli strain BL21(DE3), subcloning in Escherichia coli strain DH5alpha [Srinivasan 2016]; gene PTP1B, recombinant expression of C-terminally His-tagged wild-type and mutant enzymes (PTP1B residues 1-321) in Escherichia coli strain BL21(DE3) [Hjortness 2018]; recombinant expression of thioredoxin-fused insulinoma associated protein tyrosine phosphatase 2 (IA-2) in Escherichia coli strains GI698 and GI724 [Guerra 2016]; gene PTPN12, recombinant expression of wild-type and mutant GST-tagged enzymes in Escherichia coli [Li 2018]; gene PTPRE, located on chromosome 12p12-p13, recombinant expression of isolated C-terminally His6-tagged intracellular catalytic domain of PTP-oc (DELTAPTP-oc) in Escherichia coli strain BL21(DE3), method evaluation [Jiang 2015]

References:
[Roome 1988] Roome, J.; O'Hare, T.; Pilch, P.F.; Brautigan, D.L. Protein phosphotyrosine phosphatase purified from the particulate fraction of human placenta dephosphorylates insulin and growth-factor receptors (1988), Biochem. J., 256, 493-500.
[Tonks 1988a] Tonks, N.K.; Diltz, C.D.; Fischer, E.H. Characterization of the major protein-tyrosine-phosphatases of human placenta (1988), J. Biol. Chem., 263, 6731-6737.
[Tonks 1988b] Tonks, N.K.; Diltz, C.D.; Fischer, E.H. Purification of the major protein-tyrosine-phosphatases of human placenta (1988), J. Biol. Chem., 263, 6722-6730.
[Waheed 1988] Waheed, A.; Laidler, P.M.; Wo, Y.Y.P.; Van Etten, R.L. Purification and physicochemical characterization of a human placental acid phosphatase possessing phosphotyrosyl protein phosphatase activity (1988), Biochemistry, 27, 4265-4273.
[Clari 1986] Clari, G.; Brunati, A.M.; Moret, V. Partial purification and characterization of phosphotyrosyl-protein phosphatase(s) from human erythrocyte cytosol (1986), Biochem. Biophys. Res. Commun., 137, 566-572.
[Zhao 1994] Zhao, Z.; Laroque, R.; Ho, W.T.; Fischer, E.H.; Shen, S.H. Purification and characterization of PTP2C, a widely distributed protein tyrosine phosphatase containing two SH2 domains (1994), J. Biol. Chem., 269, 8780-8785.
[Modesti 1998] Modesti, A.; Marzocchini, R.; Raugei, G.; Chiti, F.; Sereni, A.; Magherini, F.; Ramponi, G. Cloning, expression and characterization of new human low Mr phosphotyrosine protein phosphatase originating by alternative splicing (1998), FEBS Lett., 431, 111-115.
[Cui 1996] Cui, L.; Yu, W.P.; DeAizpurua, H.J.; Schmidli, R.S.; Pallen, C.J. Cloning and characterization of islet cell antigen-related protein-tyrosine phosphatase (PTP), a novel receptor-like PTP and autoantigen in insulin-dependent diabetis (1996), J. Biol. Chem., 271, 24817-24823.
[Sorio 1995] Sorio, C.; Mendrola, J.; Lou, Z.; LaForgia, S.; Croce, C.M.; Huebner, K. Characterization of the receptor protein tyrosine phosphatase gene product PTPgamma: binding and activation by triphosphorylated nucleotides (1995), Cancer Res., 55, 4855-4864.
[Dechert 1984] Dechert, U.; Adam, M.; Harder, K.W.; Clark-Lewis, I.; Jirik, F. Characterization of protein tyrosine phosphatase SH-PTP2. Study of phosphopeptide substrates and possible regulatory role of SH2 domains (1984), J. Biol. Chem., 269, 5602-5611.
[Hoppe 1994] Hoppe, E.; Berne, P.F.; Stock, D.; Rasmussen, J.S.; Moller, N.P.H. Expression, purification and crystallization of human phosphotyrosine phosphatase 1B (1994), Eur. J. Biochem., 223, 1069-1077.
[Harder 1994] Harder, K.W.; Owen, P.; Wong, L.K.H.; Aebersold, R.; Clark-Lewis, I.; Jirik, F.R. Characterization and kinetic analysis of the intracellular domain of human protein tyrosine phosphatase beta (HPTPbeta) using synthetic phosphopeptides (1994), Biochem. J., 298, 395-401.
[Sugimoto 1993] Sugimoto, S.; Lechleider, R.J.; Shoelson, S.E.; Neel, B.G.; Walsh, C.T. Expression, purification, and characterization of SH2-containing protein tyrosine phosphatase, SH-PTP2 (1993), J. Biol. Chem., 268, 227711-22776.
[Pei 1993] Pei, D.; Neel, B.G.; Walsh, C.T. Overexpression, purification, and characterization of SHPTPa, a src homology 2-containing protein-tyrosine-phosphatase (1993), Proc. Natl. Acad. Sci. USA, 90, 1092-1096.
[Cohen 1999] Cohen, S.; Dadi, H.; Shaoul, E.; Sharfe, N.; Riofam, C.M. Cloning and characterization of a lymphoid-specific inducible human protein tyrosine phosphatase, Lyp (1999), Blood, 93, 2013-2024.
[Daum 1991] Daum, G.; Zander, N.F.; Morse, B.; Hurwitz, D.; Schlessinger, J.; Fischer, E.H. Characterization of a human recombinant receptor-like protein tyrosine phosphatase (1991), J. Biol. Chem., 266, 12211-12215.
[Tonks 1990] Tonks, N.K.; Diltz, C.D.; Fischer, E.H. CD45, an integral membrane protein tyrosine phosphatase. Characterization of enzyme activity (1990), J. Biol. Chem., 256, 10674-10680.
[Romsicki 2003a] Romsicki, Y.; Kennedy, B.P.; Asante-Appiah, E. Purification and characterization of T cell protein tyrosine phosphatase reveals significant functional homology to protein tyrosine phosphatase-1B (2003), Arch. Biochem. Biophys., 414, 40-50.
[Pedersen 2004] Pedersen, A.K.; Guo, X.L.; Moller, K.B.; Peters, G.H.; Andersen, H.S.; Kastrup, J.S.; Mortensen, S.B.; Iversen, L.F.; Zhang, Z.Y.; Moller, N.P.H. Residue 182 influences the second step of protein-tyrosine phosphatase-mediated catalysis (2004), Biochem. J., 378, 421-433.
[Zhang 2001] Zhang, Z.Y. Protein tyrosine phosphatases: prospects for therapeutics (2001), Curr. Opin. Chem. Biol., 5, 416-423.
[Kolmodin 2001] Kolmodin, K.; Aqvist, J. The catalytic mechanism of protein tyrosine phosphatases revisited (2001), FEBS Lett., 498, 208-213.
[Yang 2000] Yang, J.; Cheng, Z.; Niu, T.; Liang, X.; Zhao, Z.J.; Zhou, G.W. Structural basis for substrate specificity of protein-tyrosine phosphatase SHP-1 (2000), J. Biol. Chem., 275, 4066-4071.
[Romsicki 2003b] Romsicki, Y.; Scapin, G.; Beaulieu-Audy, V.; Patel, S.; Becker, J.W.; Kennedy, B.P.; Asante-Appiah, E. Functional characterization and crystal structure of the C215D mutant of protein-tyrosine phosphatase-1B (2003), J. Biol. Chem., 278, 29009-29015.
[Yang 2003] Yang, J.; Liu, L.; He, D.; Song, X.; Liang, X.; Zhao, Z.J.; Zhou, G.W. Crystal structure of human protein-tyrosine phosphatase SHP-1 (2003), J. Biol. Chem., 278, 6516-6520.
[Qi 2002] Qi, Y.; Zhao, R.; Cao, H.; Sui, X.; Krantz, S.B.; Zhao, Z.J. Purification and characterization of protein tyrosine phosphatase PTP-MEG2 (2002), J. Cell. Biochem., 86, 79-89.
[Peters 2004] Peters, G.H.; Iversen, L.F.; Andersen, H.S.; Moller, N.P.; Olsen, O.H. Residue 259 in protein-tyrosine phosphatase PTP1B and PTPalpha determines the flexibility of glutamine 262 (2004), Biochemistry, 43, 8418-8428.
[Puius 1997] Puius, Y.A.; Zhao, Y.; Sullivan, M.; Lawrence, D.S.; Almo, S.C.; Zhang, Z.Y. Identification of a second aryl phosphate-binding site in protein-tyrosine phosphatase 1B: a paradigm for inhibitor design (1997), Proc. Natl. Acad. Sci. USA, 94, 13420-13425.
[Asante-Appiah 2006] Asante-Appiah, E.; Patel, S.; Desponts, C.; Taylor, J.M.; Lau, C.; Dufresne, C.; Therien, M.; Friesen, R.; Becker, J.W.; Leblanc, Y.; Kennedy, B.P.; Scapin, G. Conformation-assisted inhibition of protein-tyrosine phosphatase-1B elicits inhibitor selectivity over T-cell protein-tyrosine phosphatase (2006), J. Biol. Chem., 281, 8010-8015.
[Nam 2005] Nam, H.J.; Poy, F.; Saito, H.; Frederick, C.A. Structural basis for the function and regulation of the receptor protein tyrosine phosphatase CD45 (2005), J. Exp. Med., 201, 441-452.
[Wiesmann 2004] Wiesmann, C.; Barr, K.J.; Kung, J.; Zhu, J.; Erlanson, D.A.; Shen, W.; Fahr, B.J.; Zhong, M.; Taylor, L.; Randal, M.; McDowell, R.S.; Hansen, S.K. Allosteric inhibition of protein tyrosine phosphatase 1B (2004), Nat. Struct. Mol. Biol., 11, 730-737.
[Eswaran 2006a] Eswaran, J.; Debreczeni, J.E.; Longman, E.; Barr, A.J.; Knapp, S. The crystal structure of human receptor protein tyrosine phosphatase kappa phosphatase domain 1 (2006), Protein Sci., 15, 1500-1505.
[Evdokimov 2006] Evdokimov, A.G.; Pokross, M.; Walter, R.; Mekel, M.; Cox, B.; Li, C.; Bechard, R.; Genbauffe, F.; Andrews, R.; Diven, C.; Howard, B.; Rastogi, V.; Gray, J.; Maier, M.; Peters, K.G. Engineering the catalytic domain of human protein tyrosine phosphatase beta for structure-based drug discovery (2006), Acta Crystallogr. Sect. D, 62, 1435-1445.
[Jeong 2006a] Jeong, D.G.; Cho, Y.H.; Yoon, T.S.; Kim, J.H.; Son, J.H.; Ryu, S.E.; Kim, S.J. Structure of human DSP18, a member of the dual-specificity protein tyrosine phosphatase family (2006), Acta Crystallogr. Sect. D, 62, 582-588.
[Eswaran 2006b] Eswaran, J.; von Kries, J.P.; Marsden, B.; Longman, E.; Debreczeni, J.E.; Ugochukwu, E.; Turnbull, A.; Lee, W.H.; Knapp, S.; Barr, A.J. Crystal structures and inhibitor identification for PTPN5, PTPRR and PTPN7: a family of human MAPK-specific protein tyrosine phosphatases (2006), Biochem. J., 395, 483-491.
[Sohn 2007a] Sohn, J.; Buhrman, G.; Rudolph, J. Kinetic and structural studies of specific protein-protein interactions in substrate catalysis by Cdc25B phosphatase (2007), Biochemistry, 46, 807-818.
[Forte 2008] Forte, E.; Orsatti, L.; Talamo, F.; Barbato, G.; De Francesco, R.; Tomei, L. Ezrin is a specific and direct target of protein tyrosine phosphatase PRL-3 (2008), Biochim. Biophys. Acta, 1783, 334-344.
[Sohn 2007b] Sohn, J.; Rudolph, J. Temperature dependence of binding and catalysis for the Cdc25B phosphatase (2007), Biophys. Chem., 125, 549-555.
[Kochinyan 2007] Kochinyan, S.; Sun, L.; Ghosh, I.; Barshevsky, T.; Xu, J.; Xu, M.Q. Use of intein-mediated phosphoprotein arrays to study substrate specificity of protein phosphatases (2007), Biotechniques, 42, 63-69.
[Iervolino 2006] Iervolino, A.; Iuliano, R.; Trapasso, F.; Viglietto, G.; Melillo, R.M.; Carlomagno, F.; Santoro, M.; Fusco, A. The receptor-type protein tyrosine phosphatase J antagonizes the biochemical and biological effects of RET-derived oncoproteins (2006), Cancer Res., 66, 6280-6287.
[Nascimento 2006] Nascimento, M.; Zhang, W.W.; Ghosh, A.; Houston, D.R.; Berghuis, A.M.; Olivier, M.; Matlashewski, G. Identification and characterization of a protein-tyrosine phosphatase in Leishmania: Involvement in virulence (2006), J. Biol. Chem., 281, 36257-36268.
[Varmeh-Ziaie 2007] Varmeh-Ziaie, S.; Manfredi, J.J. The dual specificity phosphatase Cdc25B, but not the closely related Cdc25C, is capable of inhibiting cellular proliferation in a manner dependent upon its catalytic activity (2007), J. Biol. Chem., 282, 24633-24641.
[Picha 2007] Picha, K.M.; Patel, S.S.; Mandiyan, S.; Koehn, J.; Wennogle, L.P. The role of the C-terminal domain of protein tyrosine phosphatase-1B in phosphatase activity and substrate binding (2007), J. Biol. Chem., 282, 2911-2917.
[Jeong 2006b] Jeong, D.G.; Yoon, T.S.; Kim, J.H.; Shim, M.Y.; Jung, S.K.; Son, J.H.; Ryu, S.E.; Kim, S.J. Crystal structure of the catalytic domain of human MAP kinase phosphatase 5: structural insight into constitutively active phosphatase (2006), J. Mol. Biol., 360, 946-955.
[Chen 2007] Chen, Y.; Xu, Y.; Bao, Q.; Xing, Y.; Li, Z.; Lin, Z.; Stock, J.B.; Jeffrey, P.D.; Shi, Y. Structural and biochemical insights into the regulation of protein phosphatase 2A by small t antigen of SV40 (2007), Nat. Struct. Mol. Biol., 14, 527-534.
[Zhang 2007] Zhang, X.; Guo, A.; Yu, J.; Possemato, A.; Chen, Y.; Zheng, W.; Polakiewicz, R.D.; Kinzler, K.W.; Vogelstein, B.; Velculescu, V.E.; Wang, Z.J. Identification of STAT3 as a substrate of receptor protein tyrosine phosphatase T (2007), Proc. Natl. Acad. Sci. USA, 104, 4060-4064.
[Kim 2007] Kim, S.J.; Jeong, D.G.; Yoon, T.S.; Son, J.H.; Cho, S.K.; Ryu, S.E.; Kim, J.H. Crystal structure of human TMDP, a testis-specific dual specificity protein phosphatase: implications for substrate specificity (2007), Proteins, 66, 239-245.
[Critton 2008] Critton, D.A.; Tortajada, A.; Stetson, G.; Peti, W.; Page, R. Structural basis of substrate recognition by hematopoietic tyrosine phosphatase (2008), Biochemistry, 47, 13336-13345.
[Zhang 2008a] Zhang, X.Y.; Chen, V.L.; Rosen, M.S.; Blair, E.R.; Lone, A.M.; Bishop, A.C. Allele-specific inhibition of divergent protein tyrosine phosphatases with a single small molecule (2008), Bioorg. Med. Chem., 16, 8090-8097.
[Zhang 2008b] Zhang, Y.N.; Zhang, W.; Hong, D.; Shi, L.; Shen, Q.; Li, J.Y.; Li, J.; Hu, L.H. Oleanolic acid and its derivatives: new inhibitor of protein tyrosine phosphatase 1B with cellular activities (2008), Bioorg. Med. Chem., 16, 8697-8705.
[Hendriks 2008] Hendriks, W.J.; Elson, A.; Harroch, S.; Stoker, A.W. Protein tyrosine phosphatases: functional inferences from mouse models and human diseases (2008), FEBS J., 275, 816-830.
[Xu 2008] Xu, D.; Qu, C.K. Protein tyrosine phosphatases in the JAK/STAT pathway (2008), Front. Biosci., 13, 4925-4932.
[Welters 2008] Welters, H.J.; Oknianska, A.; Erdmann, K.S.; Ryffel, G.U.; Morgan, N.G. The protein tyrosine phosphatase-BL, modulates pancreatic beta-cell proliferation by interaction with the Wnt signalling pathway (2008), J. Endocrinol., 197, 543-552.
[Zhang 2008c] Zhang, X.Y.; Bishop, A.C. Engineered inhibitor sensitivity in the WPD loop of a protein tyrosine phosphatase (2008), Biochemistry, 47, 4491-4500.
[Yoon 2009] Yoon, G.; Lee, W.; Kim, S.N.; Cheon, S.H. Inhibitory effect of chalcones and their derivatives from Glycyrrhiza inflata on protein tyrosine phosphatase 1B (2009), Bioorg. Med. Chem. Lett., 19, 5155-5157.
[Forghieri 2009] Forghieri, M.; Laggner, C.; Paoli, P.; Langer, T.; Manao, G.; Camici, G.; Bondioli, L.; Prati, F.; Costantino, L. Synthesis, activity and molecular modeling of a new series of chromones as low molecular weight protein tyrosine phosphatase inhibitors (2009), Bioorg. Med. Chem., 17, 2658-2672.
[Maccari 2009] Maccari, R.; Ottana, R.; Ciurleo, R.; Paoli, P.; Manao, G.; Camici, G.; Laggner, C.; Langer, T. Structure-based optimization of benzoic acids as inhibitors of protein tyrosine phosphatase 1B and low molecular weight protein tyrosine phosphatase (2009), ChemMedChem, 4, 957-962.
[Jung 2010] Jung, S.K.; Jeong, D.G.; Chung, S.J.; Kim, J.H.; Park, B.C.; Tonks, N.K.; Ryu, S.E.; Kim, S.J. Crystal structure of ED-Eya2: insight into dual roles as a protein tyrosine phosphatase and a transcription factor (2010), FASEB J., 24, 560-569.
[Brandao 2010] Brandao, T.A.; Hengge, A.C.; Johnson, S.J. Insights into the reaction of protein tyrosine phosphatase 1B. Crystal structures for transition-state analogs of both catalytic steps (2010), J. Biol. Chem., 285, 15874-15883.
[Yuan 2009] Yuan, C.; Lu, L.; Gao, X.; Wu, Y.; Guo, M.; Li, Y.; Fu, X.; Zhu, M. Ternary oxovanadium(IV) complexes of ONO-donor Schiff base and polypyridyl derivatives as protein tyrosine phosphatase inhibitors: synthesis, characterization, and biological activities (2009), J. Biol. Inorg. Chem., 14, 841-851.
[Na 2009] Na, M.; Kim, B.Y.; Osada, H.; Ahn, J.S. Inhibition of protein tyrosine phosphatase 1B by lupeol and lupenone isolated from Sorbus commixta (2009), J. Enzyme Inhib. Med. Chem., 24, 1056-1059.
[Krishnamurthy 2008] Krishnamurthy, D.; Karver, M.R.; Fiorillo, E.; Orru, V.; Stanford, S.M.; Bottini, N.; Barrios, A.M. Gold(I)-mediated inhibition of protein tyrosine phosphatases: a detailed in vitro and cellular study (2008), J. Med. Chem., 51, 4790-4795.
[Xi 2008] Xi, G.; Shen, X.; Clemmons, D.R. p66shc negatively regulates insulin-like growth factor I signal transduction via inhibition of p52shc binding to Src homology 2 domain-containing protein tyrosine phosphatase substrate-1 leading to impaired growth factor receptor-bound protein-2 membrane (2008), Mol. Endocrinol., 22, 2162-2175.
[Dao 2009] Dao, T.T.; Nguyen, P.H.; Thuong, P.T.; Kang, K.W.; Na, M.; Ndinteh, D.T.; Mbafor, J.T.; Oh, W.K. Pterocarpans with inhibitory effects on protein tyrosine phosphatase 1B from Erythrina lysistemon Hutch (2009), Phytochemistry, 70, 2053-2057.
[Ren 2011] Ren, L.; Chen, X.; Luechapanichkul, R.; Selner, N.G.; Meyer, T.M.; Wavreille, A.S.; Chan, R.; Iorio, C.; Zhou, X.; Neel, B.G.; Pei, D. Substrate specificity of protein tyrosine phosphatases 1B, RPTPalpha, SHP-1, and SHP-2 (2011), Biochemistry, 50, 2339-2356.
[Chia 2010] Chia, J.Y.; Gajewski, J.E.; Xiao, Y.; Zhu, H.J.; Cheng, H.C. Unique biochemical properties of the protein tyrosine phosphatase activity of PTEN-demonstration of different active site structural requirements for phosphopeptide and phospholipid phosphatase activities of PTEN (2010), Biochim. Biophys. Acta, 1804, 1785-1795.
[Liu 2011] Liu, Z.; Lee, W.; Kim, S.N.; Yoon, G.; Cheon, S.H. Design, synthesis, and evaluation of bromo-retrochalcone derivatives as protein tyrosine phosphatase 1B inhibitors (2011), Bioorg. Med. Chem. Lett., 21, 3755-3758.
[Yu 2011] Yu, X.; Chen, M.; Zhang, S.; Yu, Z.H.; Sun, J.P.; Wang, L.; Liu, S.; Imasaki, T.; Takagi, Y.; Zhang, Z.Y. Substrate specificity of lymphoid-specific tyrosine phosphatase (Lyp) and identification of Src kinase-associated protein of 55 kDa homolog (SKAP-HOM) as a Lyp substrate (2011), J. Biol. Chem., 286, 30526-30534.
[Ferrari 2011] Ferrari, E.; Tinti, M.; Costa, S.; Corallino, S.; Nardozza, A.P.; Chatraryamontri, A.; Ceol, A.; Cesareni, G.; Castagnoli, L. Identification of new substrates of the protein-tyrosine phosphatase PTP1B by Bayesian integration of proteome evidence (2011), J. Biol. Chem., 286, 4173-4185.
[Wang 2011] Wang, W.; Liu, L.; Song, X.; Mo, Y.; Komma, C.; Bellamy, H.D.; Zhao, Z.J.; Zhou, G.W. Crystal structure of human protein tyrosine phosphatase SHP-1 in the open conformation (2011), J. Cell. Biochem., 112, 2062-2071.
[Harris 2013] Harris, L.K.; Frumm, S.M.; Bishop, A.C. A general assay for monitoring the activities of protein tyrosine phosphatases in living eukaryotic cells (2013), Anal. Biochem., 435, 99-105.
[Mitra 2013] Mitra, A.; Sasikumar, K.; Parthasaradhi, B.V.; Radha, V. The tyrosine phosphatase TC48 interacts with and inactivates the oncogenic fusion protein BCR-Abl but not cellular Abl (2013), Biochim. Biophys. Acta, 1832, 275-284.
[Tanase 2010] Tanase, C.A. Histidine domain-protein tyrosine phosphatase interacts with Grb2 and GrpL (2010), PLoS ONE, 5, e14339.
[Lountos 2018] Lountos, G.; Kurussi, S.; Zhao, B.; Dyas, B.; Burke, T.J.; Ulrich, R.; Waugh, D. High-resolution crystal structures of the D1 and D2 domains of protein tyrosine phosphatase epsilon for structure-based drug design (2018), Acta Crystallogr. Sect. D, 74, 1015-1026 .
[Bishop 2016] Bishop, A.C. A missense methionine mutation augments catalytic activity but reduces thermal stability in two protein tyrosine phosphatases (2016), Biochem. Biophys. Res. Commun., 481, 153-158 .
[Srinivasan 2016] Srinivasan, B.; Marks, H.; Mitra, S.; Smalley, D.M.; Skolnick, J. Catalytic and substrate promiscuity distinct multiple chemistries catalysed by the phosphatase domain of receptor protein tyrosine phosphatase (2016), Biochem. J., 473, 2165-2177 .
[Hjortness 2018] Hjortness, M.; Riccardi, L.; Hongdusit, A.; Ruppe, A.; Zhao, M.; Kim, E.; Zwart, P.; Sankaran, B.; Arthanari, H.; Sousa, M.; De Vivo, M.; Fox, J. Abietane-type diterpenoids inhibit protein tyrosine phosphatases by stabilizing an inactive enzyme conformation (2018), Biochemistry, 57, 5886-5896 .
[Korntner 2018] Korntner, S.; Pomorski, A.; Krezel, A.; Bishop, A.C. Optimized allosteric inhibition of engineered protein tyrosine phosphatases with an expanded palette of biarsenical small molecules (2018), Bioorg. Med. Chem., 26, 2610-2620 .
[Guerra 2016] Guerra, L.L.; Faccinetti, N.I.; Trabucchi, A.; Rovitto, B.D.; Sabljic, A.V.; Poskus, E.; Iacono, R.F.; Valdez, S.N. Novel prokaryotic expression of thioredoxin-fused insulinoma associated protein tyrosine phosphatase 2 (IA-2), its characterization and immunodiagnostic application (2016), BMC Biotechnol., 16, 84 .
[Abdjul 2018] Abdjul, D.B.; Yamazaki, H.; Kanno, S.I.; Kirikoshi, R.; Tomizawa, A.; Takahashi, O.; Maarisit, W.; Losung, F.; Rotinsulu, H.; Wewengkang, D.S.; Sumilat, D.A.; Kapojos, M.M.; Namikoshi, M. Absolute structures of wedelolide derivatives and structure-activity relationships of protein tyrosine phosphatase 1B inhibitory ent-kaurene diterpenes from aerial parts of Wedelia spp. collected in Indonesia and Japan (2018), Chem. Pharm. Bull., 66, 682-687 .
[Ottana 2017] Ottana, R.; Paoli, P.; Nass, A.; Lori, G.; Cardile, V.; Adornato, I.; Rotondo, A.; Graziano, A.C.E.; Wolber, G.; Maccari, R. Discovery of 4-[(5-arylidene-4-oxothiazolidin-3-yl)methyl]benzoic acid derivatives active as novel potent allosteric inhibitors of protein tyrosine phosphatase 1B in silico studies and in vitro evaluation as insulinomimetic and anti-inflammatory agents (2017), Eur. J. Med. Chem., 127, 840-858 .
[Li 2018] Li, H.; Yang, D.; Ning, S.; Xu, Y.; Yang, F.; Yin, R.; Feng, T.; Han, S.; Guo, L.; Zhang, P.; Qu, W.; Guo, R.; Song, C.; Xiao, P.; Zhou, C.; Xu, Z.; Sun, J.P.; Yu, X. Switching of the substrate specificity of protein tyrosine phosphatase N12 by cyclin-dependent kinase 2 phosphorylation orchestrating 2 oncogenic pathways (2018), FASEB J., 32, 73-82 .
[Hon 2017] Hon, J.; Hwang, M.S.; Charnetzki, M.A.; Rashed, I.J.; Brady, P.B.; Quillin, S.; Makinen, M.W. Kinetic characterization of the inhibition of protein tyrosine phosphatase-1B by vanadyl (VO2+) chelates (2017), J. Biol. Inorg. Chem., 22, 1267-1279 .
[Sarabia-Sanchez 2017] Sarabia-Sanchez, M.J.; Trejo-Soto, P.J.; Velazquez-Lopez, J.M.; Carvente-Garcia, C.; Castillo, R.; Hernandez-Campos, A.; Avitia-Dominguez, C.; Enriquez-Mendiola, D.; Sierra-Campos, E.; Valdez-Solana, M.; Salas-Pacheco, J.M.; Tellez-Valencia, A. Novel mixed-type inhibitors of protein tyrosine phosphatase 1B. Kinetic and computational studies (2017), Molecules, 22, 2262-2278 .
[Jiang 2015] Jiang, H.; Sui, Y.; Cui, Y.; Lin, P.; Li, W.; Xing, S.; Wang, D.; Hu, M.; Fu, X. Expression, purification, and characterization of human osteoclastic protein-tyrosine phosphatase catalytic domain in Escherichia coli (2015), Protein Expr. Purif., 107, 7-12 .
[Chen 2015] Chen, K.E.; Li, M.Y.; Chou, C.C.; Ho, M.R.; Chen, G.C.; Meng, T.C.; Wang, A.H. Substrate specificity and plasticity of FERM-containing protein tyrosine phosphatases (2015), Structure, 23, 653-664 .